# Purine Nucleotides De Novo Biosynthesis (SMP0441553)

Organism: Escherichia coli IHE3034
Category: Metabolite Pathway / Metabolic

## Description
The biosynthesis of purine nucleotides is a complex process that begins with a phosphoribosyl pyrophosphate. This compound interacts with water and L-glutamine through a amidophosphoribosyl transferase resulting in a pyrophosphate, L-glutamic acid and a 5-phosphoribosylamine. The latter compound proceeds to interact with a glycine through an ATP driven phosphoribosylamine-glycine ligase resulting in the addition of glycine to the compound. This reaction releases an ADP, a phosphate, a hydrogen ion and a N1-(5-phospho-β-D-ribosyl)glycinamide. The latter compound interacts with formic acid, through an ATP driven phosphoribosylglycinamide formyltransferase 2 resulting in a phosphate, an ADP, a hydrogen ion and a 5-phosphoribosyl-N-formylglycinamide. The latter compound interacts with L-glutamine, and water through an ATP-driven phosphoribosylformylglycinamide synthetase resulting in a release of a phosphate, an ADP, a hydrogen ion, a L-glutamic acid and a 2-(formamido)-N1-(5-phospho-D-ribosyl)acetamidine. The latter compound interacts with an ATP driven phosphoribosylformylglycinamide cyclo-ligase resulting in a release of ADP, a phosphate, a hydrogen ion and a 5-aminoimidazole ribonucleotide. The latter compound interacts with a hydrogen carbonate through an ATP driven N5-carboxyaminoimidazole ribonucleotide synthetase resulting in a release of a phosphate, an ADP, a hydrogen ion and a N5-carboxyaminoimidazole ribonucleotide.The latter compound then interacts with a N5-carboxyaminoimidazole ribonucleotide mutase resulting in a 5-amino-1-(5-phospho-D-ribosyl)imidazole-4-carboxylate. This compound interacts with an L-aspartic acid through an ATP driven phosphoribosylaminoimidazole-succinocarboxamide synthase resulting in a phosphate, an ADP, a hydrogen ion and a SAICAR. SAICAR interacts with an adenylosuccinate lyase resulting in a fumaric acid and an AICAR. AICAR interacts with a formyltetrahydrofolate through a AICAR transformylase / IMP cyclohydrolase resulting in a release of a tetrahydropterol mono-l-glutamate and a FAICAR. The latter compound, FAICAR, interacts in a reversible reaction through a AICAR transformylase / IMP cyclohydrolase resulting in a release of water and Inosinic acid. Inosinic acid can be metabolized to produce dGTP and dATP three different methods each. dGTP: Inosinic acid, water and NAD are processed by IMP dehydrogenase resulting in a release of NADH, a hydrogen ion and Xanthylic acid. Xanthylic acid interacts with L-glutamine, and water through an ATP driven GMP synthetase resulting in pyrophosphate, AMP, L-glutamic acid, a hydrogen ion and Guanosine monophosphate. The latter compound is the phosphorylated by reacting with an ATP driven guanylate kinase resulting in a release of ADP and a Gaunosine diphosphate. Guanosine diphosphate can be metabolized in three different ways: 1.-Guanosine diphosphate is phosphorylated by an ATP-driven nucleoside diphosphate kinase resulting in an ADP and a Guanosine triphosphate. This compound interacts with a reduced flavodoxin protein through a ribonucleoside-triphosphate reductase resulting in a oxidized flavodoxin a water moleculer and a dGTP 2.-Guanosine diphosphate interacts with a reduced NrdH glutaredoxin-like proteins through a ribonucleoside-diphosphate reductase 2 resulting in the release of an oxidized NrdH glutaredoxin-like protein, a water molecule and a dGDP. The dGDP is then phosphorylated by interacting with an ATP-driven nucleoside diphosphate kinase resulting in an ADP and dGTP. 3.-Guanosine diphosphate interacts with a reduced thioredoxin ribonucleoside diphosphate reductase 1 resulting in a release of a water molecule, an oxidized thioredoxin and a dGDP. The dGDP is then phosphorylated by interacting with an ATP-driven nucleoside diphosphate kinase resulting in an ADP and dGTP. dATP: Inosinic acid interacts with L-aspartic acid through an GTP driven adenylosuccinate synthase results in the release of GDP, a hydrogen ion, a phosphate and N(6)-(1,2-dicarboxyethyl)AMP. The latter compound is then cleaved by a adenylosuccinate lyase resulting in a fumaric acid and an Adenosine monophosphate. This compound is then phosphorylated by an adenylate kinase resulting in the release of ATP and an adenosine diphosphate. Adenosine diphosphate can be metabolized in three different ways: 1.-Adenosine diphosphate is involved in a reversible reaction by interacting with a hydrogen ion and a phosphate through a ATP synthase / thiamin triphosphate synthase resulting in a hydrogen ion, a water molecule and an Adenosine triphosphate. The adenosine triphosphate interacts with a reduced flavodoxin through a ribonucleoside-triphosphate reductase resulting in an oxidized flavodoxin, a water molecule and a dATP 2.- Adenosine diphosphate interacts with an reduced thioredoxin through a ribonucleoside diphosphate reductase 1 resulting in a release of a water molecule, a oxidized thioredoxin and a dADP. The dADP is then phosphorylated by a nucleoside diphosphate kinase resulting in the release of ADP and a dATP 3.- Adenosine diphosphate interacts with an reduced NrdH glutaredoxin-like protein through a ribonucleoside diphosphate reductase 2 resulting in a release of a water molecule, a oxidized glutaredoxin-like protein and a dADP. The dADP is then phosphorylated by a nucleoside diphosphate kinase resulting in the release of ADP and a dATP

## Proteins
PurB

## Genes in the diagram
purB, nrdB, nrdE, nrdF, purH, nrdD

## Compounds and other labels in the diagram
10-Formyltetrahydrofolate; 2-(Formamido)-N1-(5-phospho-D-ribosyl)acetamidine; 5'-Phosphoribosyl-N-formylglycinamide; 5-amino-1-(5-phospho-D-ribosyl)imidazole-4-carboxylate; 5-Aminoimidazole ribonucleotide; 5-Phosphoribosylamine; Adenosine diphosphate; Adenosine monophosphate; Adenosine triphosphate; Adenosylcobalamin; AICAR; an oxidized flavodoxin; an oxidized NrdH glutaredoxin-like protein; a reduced flavodoxin; a reduced NrdH glutaredoxin-like protein; Cobalamin; Coenzyme A; FAICAR; Formic acid; Fumaric acid; Glycine; Guanosine diphosphate; Guanosine diphosphate adenosine; Guanosine monophosphate; Guanosine triphosphate; Hydrogen carbonate; Hydrogen Ion; Inosinic acid; Itaconic acid; Itaconyl-CoA; L-Aspartic acid; L-Glutamic acid; L-Glutamine; N(6)-(1,2-dicarboxyethyl)AMP; N1-(5-phospho-β-D-ribosyl)glycinamide; N5-Carboxyaminoimidazole ribonucleotide; NAD; NADH; oxidized thioredoxin ; Phosphate; Phosphoribosyl pyrophosphate; Pyrophosphate; reduced thioredoxin; SAICAR; tetrahydropteroyl mono-L-glutamate; Triphosphate; Water; Xanthylic acid

## References
PMID 6277938, PMID 3040734, PMID 7037784, PMID 2687276, PMID 2182115